# CAMK1
Organism: Homo sapiens
Identifier: Q14012
Protein name: Calcium/calmodulin-dependent protein kinase type 1

Regulation collected from pathway and interaction resources:
- CAMKK2 (Calcium/calmodulin-dependent protein kinase kinase 2) activates CAMK1 [CA1, Cui2007, HPRD, PhosphoPoint, PhosphoSite, REACH, RLIMS-P, SIGNOR, Wang, dbPTM, iPTMnet, phosphoELM; PMID 10187789, 10400638, 7642608, 8631893, 11395482, 9822657, 7641687, 8253780, 15262966, 24835252]
- CAMK1D (Calcium/calmodulin-dependent protein kinase type 1D) acts on CAMK1 [HINT, IntAct, PhosphoPoint, PhosphoSite; PMID 32707033, 33961781, 7641687, 8253780, 9822657]
- CALM3 (Calmodulin-3) activates CAMK1 [DIP, HINT, KEGG-MEDICUS; PMID 20668654, 12475216, 33961781, 7559563]
- CAMK1 (Calcium/calmodulin-dependent protein kinase type 1) activates CAMK1 [HINT, HPRD, HPRD-phos, PhosphoSite, SIGNOR, iPTMnet, phosphoELM; PMID 23028635, 7641687, 8253780, 9822657]
- CAMKK1 (Calcium/calmodulin-dependent protein kinase kinase 1) activates CAMK1 [HPRD, PhosphoSite, SIGNOR, dbPTM, iPTMnet, phosphoELM; PMID 10187789, 9705275, 7641687, 8253780]
- PPM1F (Protein phosphatase 1F) inhibits CAMK1 [CA1, Cui2007, DEPOD, Reactome, SIGNOR, Wang; PMID 10814834, 9442023, 15680915, 11726284]
- CALM1 (Calmodulin-1) activates CAMK1 [DIP, HPRD, KEGG-MEDICUS; PMID 20668654, 12475216, 7559563]
- CAMK1G (Calcium/calmodulin-dependent protein kinase type 1G) acts on CAMK1 [PhosphoPoint, PhosphoSite; PMID 7641687, 8253780, 9822657]
- CAMK4 (Calcium/calmodulin-dependent protein kinase type IV) acts on CAMK1 [Cui2007, Wang, phosphoELM; PMID 7641687, 8253780]
- CALM2 (Calmodulin-2) activates CAMK1 [DIP, KEGG-MEDICUS; PMID 20668654]
- FBXL12 (F-box/LRR-repeat protein 12) inhibits CAMK1 [SIGNOR; PMID 23707388]
- PPP2CA (Serine/threonine-protein phosphatase 2A catalytic subunit alpha isoform) acts on CAMK1 [DEPOD; PMID 1320022]
- PPP2CB (Serine/threonine-protein phosphatase 2A catalytic subunit beta isoform) acts on CAMK1 [DEPOD; PMID 1320022]
- PPP2R5C (Serine/threonine-protein phosphatase 2A 56 kDa regulatory subunit gamma isoform) inhibits CAMK1 [CA1, Cui2007, Wang; PMID 1320022]
- Signalling regulators without a cited paper, each activates CAMK1: IGF1R, KRIT1 [Cui2007, Wang]
- Phosphorylation at Thr177 by CAMKK1 [HPRD, KEA, PhosphoSite, REACH, RLIMS-P, SIGNOR, dbPTM, phosphoELM; PMID 7641687, 8253780, 9822657, 15262966, 24835252]; CAMKK2 [HPRD, KEA, PhosphoSite, REACH, RLIMS-P, SIGNOR, dbPTM, phosphoELM; PMID 7641687, 8253780, 9822657, 15262966, 24835252]; CAMK1 [HPRD, KEA, PhosphoSite, SIGNOR, phosphoELM; PMID 7641687, 8253780, 9822657]; CAMK1D [KEA; PMID 7641687, 8253780, 9822657]; CAMK1G [KEA; PMID 7641687, 8253780, 9822657]; CAMK4 [KEA; PMID 7641687, 8253780]
- Binding partners, no direction known: ATXN1 [HuRI, IntAct; PMID 32296183, 32814053]

Intercellular roles and location: intracellular, receptor, transmembrane
NetPath pathways: Brain-derived neurotrophic factor (BDNF)